# beta-carotene 3-hydroxylase
EC 1.14.15.24
Class: Oxidoreductases > Acting on paired donors, with incorporation or reduction of molecular oxygen > With reduced iron-sulfur protein as one donor, and incorporation of one atom of oxygen into the other donor
Systematic name: beta-carotene,reduced ferredoxin [iron-sulfur] cluster:oxygen 3-oxidoreductase
Also called: beta-carotene 3,3'-monooxygenase; CrtZ

## Reaction
* beta-carotene + 4 reduced ferredoxin [iron-sulfur] cluster + 2 H+ + 2 O2 = zeaxanthin + 4 oxidized ferredoxin [iron-sulfur] cluster + 2 H2O (overall reaction)
* (1a) beta-carotene + 2 reduced ferredoxin [iron-sulfur] cluster + H+ + O2 = beta-cryptoxanthin + 2 oxidized ferredoxin [iron-sulfur] cluster + H2O
* (1b) beta-cryptoxanthin + 2 reduced ferredoxin [iron-sulfur] cluster + H+ + O2 = zeaxanthin + 2 oxidized ferredoxin [iron-sulfur] cluster + H2O

## Reactions in KEGG
* alpha-Carotene + 2 Reduced ferredoxin + H+ + Oxygen <=> Zeinoxanthin + 2 Oxidized ferredoxin + H2O (R07530)
* Echinenone + 2 Reduced ferredoxin + H+ + Oxygen <=> 3'-Hydroxyechinenone + 2 Oxidized ferredoxin + H2O (R07561)
* Echinenone + 2 Reduced ferredoxin + H+ + Oxygen <=> 3-Hydroxyechinenone + 2 Oxidized ferredoxin + H2O (R07562)
* Canthaxanthin + 2 Reduced ferredoxin + H+ + Oxygen <=> Phoenicoxanthin + 2 Oxidized ferredoxin + H2O (R07568)
* 3'-Hydroxyechinenone + 2 Reduced ferredoxin + H+ + Oxygen <=> Adonixanthin + 2 Oxidized ferredoxin + H2O (R07569)
* 3-Hydroxyechinenone + 2 Reduced ferredoxin + H+ + Oxygen <=> Adonixanthin + 2 Oxidized ferredoxin + H2O (R07570)
* Phoenicoxanthin + 2 Reduced ferredoxin + H+ + Oxygen <=> Astaxanthin + 2 Oxidized ferredoxin + H2O (R07572)
* alpha-Cryptoxanthin + 2 Reduced ferredoxin + H+ + Oxygen <=> Lutein + 2 Oxidized ferredoxin + H2O (R07851)
* beta-Carotene + 4 Reduced ferredoxin + 2 H+ + 2 Oxygen <=> Zeaxanthin + 4 Oxidized ferredoxin + 2 H2O (R09747)
* beta-Carotene + 2 Reduced ferredoxin + H+ + Oxygen <=> beta-Cryptoxanthin + 2 Oxidized ferredoxin + H2O (R07558)
* beta-Cryptoxanthin + 2 Reduced ferredoxin + H+ + Oxygen <=> Zeaxanthin + 2 Oxidized ferredoxin + H2O (R07559)

## Substrates
* beta-carotene; reduced ferredoxin [iron-sulfur] cluster; H+; O2; beta-cryptoxanthin

## Products
* zeaxanthin; oxidized ferredoxin [iron-sulfur] cluster; H2O; beta-cryptoxanthin

## Pathways
* Carotenoid biosynthesis (map00906)
* Metabolic pathways (map01100)
* Biosynthesis of secondary metabolites (map01110)

## Comment
* Requires ferredoxin and iron(II). Also acts on other carotenoids with a beta-end group. In some species canthaxanthin is the preferred substrate.

## Orthologs
* beta-carotene 4-ketolase/3-hydroxylase (CRTS, ASY, K23037)
* beta-carotene 3-hydroxylase (crtZ, K15746): Arabidopsis BETA-OHASE_1, BETA-OHASE_2
* beta-carotene 3-hydroxylase (CYP175A, K22492)

## History
* EC 1.14.15.24 created 2011 as EC 1.14.13.129, transferred 2017 to EC 1.14.15.24

## References
* Sun Z et al. Cloning and functional analysis of the beta-carotene hydroxylase of Arabidopsis thaliana. J Biol Chem 271:24349-52 (1996) PMID:8798688
* Fraser PD et al. In vitro characterization of astaxanthin biosynthetic enzymes. J Biol Chem 272:6128-35 (1997) PMID:9045623
* Fraser PD et al. Enzymic confirmation of reactions involved in routes to astaxanthin formation, elucidated using a direct substrate in vitro assay. Eur J Biochem 252:229-36 (1998) PMID:9523693
* Bouvier F et al. Xanthophyll biosynthesis: molecular and functional characterization of carotenoid hydroxylases from pepper fruits (Capsicum annuum L.). Biochim Biophys Acta 1391:320-8 (1998) PMID:9555077
* Linden H. Carotenoid hydroxylase from Haematococcus pluvialis: cDNA sequence, regulation and functional complementation. Biochim Biophys Acta 1446:203-12 (1999) PMID:10524195
* Zhu C et al. cDNAs for the synthesis of cyclic carotenoids in petals of Gentiana lutea and their regulation during flower development. Biochim Biophys Acta 1625:305-8 (2003) PMID:12591618
* Choi SK et al. Characterization of bacterial beta-carotene 3,3'-hydroxylases, CrtZ, and P450 in astaxanthin biosynthetic pathway and adonirubin production by gene combination in Escherichia coli. Appl Microbiol Biotechnol 72:1238-46 (2006) PMID:16614859
